stejnulxin protein, Trimeresurus stejnegeri
Homo sapiens, Comparative Toxicogenomics Database, MeSH C487488

Stejnulxin protein, Trimeresurus stejnegeri results in increased expression of protein:
- NEU1 (PMID 34519865)
